Source: MetaCyc pathway diagram

Processes:
1. gallate + UDP-α-D-glucose => 1-O-galloyl-β-D-glucose + UDP
   catalysed by: gallate 1-β-glucosyltransferase; gallate-1-β-glucosyltransferase
2. 1-O-galloyl-β-D-glucose + (-)-epigallocatechin => D-glucopyranose + (-)-epigallocatechin-3-O-gallate
   catalysed by: epicatechin:1-O-galloyl-β-D-glucose O-galloyltransferase (ECGT subunit 1, ECGT subunit 2) (inhibited by phenylmethanesulfonyl fluoride, deoxycholate, mercuric chloride)
3. (-)-epigallocatechin-3-O-gallate => (-)-gallocatechin-3-O-gallate
4. 1-O-galloyl-β-D-glucose + (-)-epicatechin => (-)-epicatechin-3-O-gallate + D-glucopyranose
   catalysed by: epicatechin:1-O-galloyl-β-D-glucose O-galloyltransferase (ECGT subunit 1, ECGT subunit 2) (inhibited by mercuric chloride, phenylmethanesulfonyl fluoride, deoxycholate)

The pathway described above is: galloylated catechin biosynthesis

Identifier: PWY-7448
